An enzyme

Reaction
* UDP-N-acetyl-alpha-D-glucosamine + lipopolysaccharide = UDP + N-acetyl-alpha-D-glucosaminyllipopolysaccharide

Reactions in KEGG
* UDP-N-acetyl-alpha-D-glucosamine + Lipopolysaccharide <=> UDP + N-Acetyl-D-glucosaminyllipopolysaccharide (R01996)

Substrates
* UDP-N-acetyl-alpha-D-glucosamine; lipopolysaccharide

Products
* UDP; N-acetyl-alpha-D-glucosaminyllipopolysaccharide

This enzyme is lipopolysaccharide N-acetylglucosaminyltransferase.
EC 2.4.1.56
Class: Transferases > Glycosyltransferases > Hexosyltransferases
Systematic name: UDP-N-acetyl-alpha-D-glucosamine:lipopolysaccharide N-acetyl-D-glucosaminyltransferase
Also called: UDP-N-acetylglucosamine-lipopolysaccharide N-acetylglucosaminyltransferase; uridine diphosphoacetylglucosamine-lipopolysaccharide acetylglucosaminyltransferase; UDP-N-acetyl-D-glucosamine:lipopolysaccharide N-acetyl-D-glucosaminyltransferase

Comment
* Transfers N-acetylglucosaminyl residues to a D-galactose residue in the partially completed lipopolysaccharide core [cf. EC 2.4.1.44 (lipopolysaccharide 3-alpha-galactosyltransferase), EC 2.4.1.58 (lipopolysaccharide glucosyltransferase I) and EC 2.4.1.73 (lipopolysaccharide glucosyltransferase II)].

Orthologs
* UDP-N-acetylglucosamine:(glucosyl)LPS alpha-1,2-N-acetylglucosaminyltransferase (waaK, rfaK, K03280)

History
* EC 2.4.1.56 created 1972

References
* Osborn MJ and D'Ari L. Enzymatic incorporation of N-acetylglucosamine into cell wall lipopolysaccharide in a mutant strain of Salmonella typhimurium. Biochem Biophys Res Commun 16:568-75 (1964) PMID:5332855
